EFM1 (SGD:S000001031)
Organism: Saccharomyces cerevisiae S288C
Type: Gene Ontology causal activity model

Annotated activities:
- EFM1 acts in peptidyl-lysine monomethylation (input TEF1) [mutant phenotype: PMID 24517342]
- EFM1 has protein-lysine N-methyltransferase activity [sequence alignment: PMID 20510667]
- EFM1 has protein-lysine N-methyltransferase activity; input TEF1 [mutant phenotype: PMID 22522802]
Other statements:
- EFM1 (located in cytoplasm) [high throughput direct assay: PMID 14562095]